Pcbp1 (MGI:MGI:1345635)
Organism: Mus musculus
Type: Gene Ontology causal activity model

Annotated activities:
- Pcbp1 has DNA-binding transcription factor activity, RNA polymerase II-specific [direct assay: PMID 15836633]
- Pcbp1 has RNA binding [author statement supported by traceable reference: PMID 10455157]
- Pcbp1 acts causally upstream of or within mRNA processing [author statement supported by traceable reference: PMID 10455157]
- Pcbp1 acts causally upstream of or within positive regulation of transcription by RNA polymerase II [direct assay: PMID 15836633]
- Pcbp1 has sequence-specific single stranded DNA binding [direct assay: PMID 15836633]
- Pcbp1 has single-stranded DNA binding [direct assay: PMID 15836633]
- Pcbp1 has translation activator activity [author statement supported by traceable reference: PMID 10455157]
Other statements:
- Pcbp1 (located in cytoplasm (part of neuron)) [direct assay: PMID 16979592]
- Pcbp1 (located in nucleus (part of brain)) [direct assay: PMID 15836633]
- Pcbp1 (located in nucleus (part of neuron)) [direct assay: PMID 16979592]